# conductance mechanosensitive channel (mscL, PA4614)

Organism: Pseudomonas aeruginosa PAO1
Location: Cytoplasmic Membrane
General function: response to stimulus, transport
Specific function: ion channel activity